Left side:
- O-(ADP-D-ribosyl)-L-seryl-[protein]: GENERIC:15091; reactive part O-(ADP-D-ribosyl)-L-serine residue (CHEBI:142556)
- H2O [water]: CHEBI:15377; formula H2O, charge 0; SMILES O
Right side:
- ADP-D-ribose [ADP-D-ribose(2−)]: CHEBI:57967; formula C15H21N5O14P2, charge -2; SMILES Nc1ncnc2c1ncn2[C@@H]1O[C@H](COP(=O)([O-])OP(=O)([O-])OC[C@H]2OC(O)[C@H](O)[C@@H]2O)[C@@H](O)[C@H]1O
- L-seryl-[protein]: GENERIC:9863; reactive part L-serine residue (CHEBI:29999)
Reaction SMILES (left to right): *N[C@@H](COC1O[C@H](COP(=O)([O-])OP(=O)([O-])OC[C@H]2O[C@@H](N3C=NC4=C3N=CN=C4N)[C@H](O)[C@@H]2O)[C@@H](O)[C@H]1O)C(*)=O.[H]O[H]>>NC1=C2/N=C\N([C@@H]3O[C@H](COP(=O)([O-])OP(=O)([O-])OC[C@H]4OC(O)[C@H](O)[C@@H]4O)[C@@H](O)[C@H]3O)C2=NC=N1.*N[C@@H](CO)C(*)=O
Status: approved, chemically balanced.

Enzymes curated in Swiss-Prot (9 proteins, 9 organisms):
- Drosophila melanogaster (Fruit fly): Parg, Poly(ADP-ribose) glycohydrolase (O46043; physiological direction left-to-right; experimental; PMID:37268618)
- Homo sapiens (Human): ADPRS, ADP-ribosylhydrolase ARH3 (Q9NX46; physiological direction left-to-right; experimental; PMID:28650317, PMID:29234005, PMID:33186521, PMID:34625544, PMID:37268618)
- Latimeria chalumnae (Coelacanth): adprs, ADP-ribosylhydrolase ARH3 (H3BCW1; experimental; PMID:30472116)
- Tetrahymena thermophila: Poly(ADP-ribose) glycohydrolase (I6L8L7; physiological direction left-to-right; experimental; PMID:37268618)
- Bos taurus (Bovine): ADPRS, ADP-ribosylhydrolase ARH3 (Q3SYV9; by similarity)
- Danio rerio (Zebrafish) (Brachydanio rerio): adprs, ADP-ribosylhydrolase ARH3 (Q66HT8; by similarity)
- Gallus gallus (Chicken): ADPRS, ADP-ribosylhydrolase ARH3 (Q5ZI51; by similarity)
- Mus musculus (Mouse): Adprs, ADP-ribosylhydrolase ARH3 (Q8CG72; by similarity)
- Xenopus tropicalis (Western clawed frog) (Silurana tropicalis): adprs, ADP-ribosylhydrolase ARH3 (Q28FQ6; by similarity)

Literature: PMID:28650317, PMID:29480802, PMID:30045870, PMID:29234005

These participants make up RHEA:58256: O-(ADP-D-ribosyl)-L-seryl-[protein] + H2O = ADP-D-ribose + L-seryl-[protein]
Gene Ontology function: GO:0140292 ADP-ribosylserine-[protein] hydrolase activity
